Transmembrane protein 43 (gene TMEM43, UniProt Q9BTV4, HMDBP13406); also called Protein LUMA

Organism: Homo sapiens
Specific function: May have an important role in maintaining nuclear envelope structure by organizing protein complexes at the inner nuclear membrane. Required for retaining emerin at the inner nuclear membrane (By similarity).
Domains: TMEM43 (PF07787)

Associated metabolites
Emerin

Gene Ontology
Biological process: nuclear membrane organization
Cellular component: integral component of nuclear inner membrane; Golgi apparatus; endoplasmic reticulum
Molecular function: identical protein binding

References
PMID 14702039, PMID 15489334, PMID 19413330, PMID 11230166, PMID 12975309, PMID 16303743, PMID 22814378, PMID 21269460, PMID 24275569, PMID 25944712, PMID 25732826, PMID 18230648, PMID 21391237, PMID 18313022